# (R)-1-aminopropan-2-ol:NAD+ oxidoreductase
KEGG reaction R03759

## Equation
(R)-1-Aminopropan-2-ol + NAD+ <=> Aminoacetone + NADH + H+

## Compounds
- NAD+ (C00003, C21H28N7O14P2)
- NADH (C00004, C21H29N7O14P2)
- H+ (C00080, H)
- Aminoacetone (C01888, C3H7NO)
- (R)-1-Aminopropan-2-ol (C03194, C3H9NO)

## Substrate-product pairs
- NAD+ / NADH (RC00001)
- Aminoacetone / (R)-1-Aminopropan-2-ol (RC00117)

## Pathways
- Glycine, serine and threonine metabolism (map00260)
- Metabolic pathways (map01100)

## Enzymes
- (R)-aminopropanol dehydrogenase (EC 1.1.1.75)

## Cross-references
- RHEA: 16520
